# Trichloroacetate + 2 H2O <=> Oxalate + 3 Hydrochloric acid
KEGG reaction R09157

## Equation
Trichloroacetate + 2 H2O <=> Oxalate + 3 Hydrochloric acid

## Compounds
* H2O (C00001, H2O)
* Oxalate (C00209, C2H2O4)
* Hydrochloric acid (C01327, HCl)
* Trichloroacetate (C11150, C2HCl3O2)

## Substrate-product pairs
* Oxalate / Trichloroacetate (RC02447)

## Pathways
* Chloroalkane and chloroalkene degradation (map00625)
* Microbial metabolism in diverse environments (map01120)

## Enzymes
* (EC 3.8.1.-)

## Comment
* DL-2-haloacid dehalogenase
